Curated lipid reactions of one Mus musculus enzyme (SwissLipids):

- choline alfoscerate + H2O => choline + sn-glycerol 3-phosphate + H+ [RHEA:16062]

Name of this entry: Gdpd5 (Glycerophosphodiester phosphodiesterase 2, Q640M6), Mus musculus.